A glycan

Properties
Mass: 1664.5 (Asn)
Composition: (Gal)1 (GlcNAc)5 (Man)3 (Asn)1

Name of this glycan: (Gal)1 (GlcNAc)5 (Man)3 (Asn)1
KEGG glycan G10993

Cross-references
CCSD
GlyTouCan: G11535IB
JCGGDB: JCGG-STR030007
